Pathway figure: Silent information regulator sirtuin 1 ameliorates acute liver failure via the p53/glutathione peroxidase 4/gasdermin D axis
Paper: Silent information regulator sirtuin 1 ameliorates acute liver failure via the p53/glutathione peroxidase 4/gasdermin D axis. Xing-Nian Zhou, et al. World J Gastroenterol. 2024 Mar 21;30(11):1588-1608. PMC11008418, F8
Text mining of the figure suggests these Homo sapiens genes: SIRT1, SLC7A11, GPX4, GSDMD, SLC3A2

Caption: Silent information regulator sirtuin 1 activation ameliorates lipopolysaccharide/D-galactosamine-induced acute liver failure by inhibiting p53/glutathione peroxidase 4/gasdermin D to reduce ferroptosis and pyroptosis. Silent information regulator sirtuin 1 activation inhibits p53 deacetylation, thereby inhibiting the glutathione peroxidase 4 (GPX4)/gasdermin D (GSDMD) signaling pathway and reducing inflammatory response and iron deposition. Blocking the p53/GPX4/GSDMD signaling pathway attenuates ferroptosis and pyroptosis in acute liver failure. IL: Interleukin; GPX4: Glutathione peroxidase 4; SLC7A11: Solute carrier family 7a member 11; GSDMD: Gasdermin D; SIRT1: Silent information regulator sirtuin 1; ROS: Reactive oxygen species; GSH: Glutathione; TNF-α: Tumour necrosis factor alpha.
